7,8-dihydroneopterin triphosphate biosynthesis in Sulfurihydrogenibium sp. (strain YO3AOP1)

Class: Cofactor biosynthesis

Sub-pathway: 7,8-dihydroneopterin triphosphate from GTP
Step 1 of 1: GTP cyclohydrolase 1, gene folE (SYO3AOP1_1048), UniProt B2V9P4, EC 3.5.4.16
  GTP + H2O = 7,8-dihydroneopterin 3'-triphosphate + formate + H(+) [RHEA:17473]
  Evidence for the pathway: by sequence model
